MNXR158631: Acetyl Coenzyme A C-Acyltransferase

Reaction: acetyl-CoA + pentadecanoyl-CoA = CoA + 3-Oxoheptadecanoyl Coenzyme A
Mass and charge balanced.

The same reaction in each source database:
- BiGG HMR_3181 (Acetyl Coenzyme A C-Acyltransferase): Acetyl-CoA + Pentadecanoyl Coenzyme A = Coenzyme A + 3-Oxoheptadecanoyl Coenzyme A
- VMH HMR_3181: Coenzyme A + 3-Oxoheptadecanoyl Coenzyme A => Acetyl-CoA + pentadecanoyl Coenzyme A
